Oxidoreductase tpcG (gene TPCG, UniProt Q4WQZ1, HMDBP12604); also called Trypacidin synthesis protein G

Organism: Aspergillus fumigatus Af293
EC: 1.1.1.443
Specific function: Oxidoreductase; part of the gene cluster that mediates the biosynthesis of trypacidin, a mycotoxin with antiprotozoal activity and that plays a role in the infection process (PubMed:26278536, PubMed:26242966). The pathway begins with the synthesis of atrochrysone thioester by the polyketide synthase (PKS) tpcC (PubMed:26242966). The atrochrysone carboxyl ACP thioesterase tpcB then breaks the thioester bond and releases the atrochrysone carboxylic acid from tpcC (PubMed:26242966). The decarboxylase tpcK converts atrochrysone carboxylic acid to atrochrysone which is further reduced into emodin anthrone (PubMed:26242966). The next step is performed by the emodin anthrone oxygenase tpcL that catalyzes the oxidation of emodinanthrone to emodin (PubMed:26242966). Emodin O-methyltransferase encoded by tpcA catalyzes methylation of the 8-hydroxy group of emodin to form questin (PubMed:26242966). Ring cleavage of questin by questin oxidase tpcI leads to desmethylsulochrin via several intermediates including questin epoxide (By similarity). Another methylation step catalyzed by tpcM leads to the formation of sulochrin which is further converted to monomethylsulfochrin by tpcH. Finally, the tpcJ catalyzes the conversion of monomethylsulfochrin to trypacidin (PubMed:26242966). Trypacidin is toxic for human pulmonary and bronchial epithelial cells by initiating the intracellular formation of nitric oxide (NO) and hydrogen peroxide (H(2)O(2)), thus triggering host necrotic cell death (PubMed:22319557). The trypacidin pathway is also able to produce endocrocin via a distinct route from the endocrocin Enc pathway (PubMed:26242966).
Domains: NAD_binding_10 (PF13460)

Associated metabolites:
Anthrone

Gene Ontology:
Biological process: secondary metabolite biosynthetic process
Molecular function: monooxygenase activity

References:
PMID 16372009, PMID 22319557, PMID 26278536, PMID 26242966